L-2-hydroxyglutarate dehydrogenase, mitochondrial (L2HGDH, UniProt Q9H9P8)

Organism: Homo sapiens
EC: 1.1.99.2

Reactions catalysed:
NADH + Oxoglutaric acid => NAD + L-2-Hydroxyglutaric acid